GAA1, Glycosylphosphatidylinositol anchor attachment 1 ortholog (H. sapiens) (Drosophila melanogaster)
============================================================

Lipid-related gene in the LIPID MAPS Proteome Database (LMP008956). Gene ID 31517. UniProt Q9W464.

Synonyms: CG3033; Dmel\CG3033
Map Location: 5C5-5C5
GO process: regulation of Golgi to plasma membrane protein transport (IMP); rhabdomere membrane biogenesis (IMP)
GO component: endomembrane system (IDA); GPI-anchor transamidase complex (IEA)
Domains: Gaa1-like, GPI transamidase component; Glycosylphosphatidylinositol:protein transamidase complex, GAA1 component